H2 (cpd11640) in ModelSEED biochemistry

formula H2, charge 0, mass 2.0; SMILES [H][H]; InChIKey UFHFLCQGNIYNRP-UHFFFAOYSA-N

Synonyms: E 949; E-949; E949; Hydrogen; dihydrogen; hydrogen; hydrogen molecule; molecular hydrogen

KEGG C00282; MetaCyc HYDROGEN-MOLECULE; ChEBI 18276; BiGG h2

Formed in:
- 2 H+ + 2 Reducedferredoxin <=> 2 Oxidizedferredoxin + H2 (rxn05759, EC 1.12.7.2, 1.12.99.-)
- 2 H+ + 2 e- <=> H2 (rxn05767, EC 1.18.6.1)
- Reduced coenzyme F420 => Coenzyme F420 + H2 (rxn06299, EC 1.12.98.1)
- N-Hydroxy-L-tyrosine + A <=> CO2 + 4-Hydroxyphenylacetaldoxime + AH2 + H2 (rxn06593)
- beta-Zeacarotene + A <=> gamma-Carotene + AH2 + H2 (rxn06794, EC 1.14.99.30)
- 16 H2O + 16 ATP + N2 + 8 Reducedferredoxin <=> 16 ADP + 16 Phosphate + 2 NH3 + 6 H+ + 8 Oxidizedferredoxin + H2 (rxn06874, EC 1.18.6.1)
- N-Hydroxy-L-tyrosine + A <=> CO2 + (Z)-4-Hydroxyphenylacetaldehyde-oxime + AH2 + H2 (rxn07119)
- Formate + H+ <=> CO2 + H2 (rxn08518)
- H2 [inside] <=> H2 [outside] (rxn08691)
- H2O + Phosphonate => Phosphate + H+ + H2 (rxn09184)
- 3 H+ [inside] + 2 ferredoxin (reduced) 2[4Fe-4S] [inside] <=> H+ [outside] + H2 [inside] + 2 ferredoxin (oxidized) 2[4Fe-4S] [inside] (rxn10507)
- 32 H2O + 32 ATP + N2 + 8 ferredoxin (reduced) 2[4Fe-4S] <=> 32 ADP + 32 Phosphate + 2 NH3 + 22 H+ + H2 + 8 ferredoxin (oxidized) 2[4Fe-4S] (rxn10580)
- 2 H2O + CoA + 1,2-Dihydroxy-1,2-dihydrophenylacetyl-CoA <=> Acetyl-CoA + H+ + (3S)-3-Hydroxyadipyl-CoA + H2 (rxn12772)
- CO2 + (Hydroxyphosphinyl)pyruvate => Carboxyphosphonoenolpyruvate + 0.5 H2 (rxn13819)
- CoA + L-Threonine <=> Acetyl-CoA + Glycine + H2 (rxn13847)
- Reduced coenzyme F420 => H2 + coenzyme F420-2 (rxn19324, EC 1.12.98.1)
- H+ + H2S => S + H2 (rxn19879, EC 1.97.1.3)
- 8 H+ + N2 + Reduced-nitrogen-reductases <=> 2 NH3 + H2 + Oxidized-nitrogen-reductases (rxn20205)
- 16 H2O + 16 ATP + N2 + 8 Reduced-ferredoxins <=> 16 ADP + 16 Phosphate + 2 NH3 + 6 H+ + H2 + 8 Oxidized-ferredoxins (rxn20289, EC 1.18.6.1)
- 7 H+ + Reduced-hydrogenase-3 <=> H2 + Oxidized-hydrogenase-3 (rxn22735)
- H2O + CO => CO2 + H+ + H2 (rxn23238, EC 1.2.99.-)
- neryl cation <=> H2 + alpha-terpinyl cation (rxn28181)
- H2O + H+ + gamma-Coniceine <=> H2 + conhydrinone (rxn28411)
- 2 Urushiol III <=> 3 H2 + Semidione (rxn28422, EC 1.10.3.-)
- zeta-Carotene <=> Neurosporene + H2 (rxn31262, EC 1.14.99.30)
- 40 H2O + 40 ATP + N2 + 12 Reduced-ferredoxins <=> 40 ADP + 40 Phosphate + 2 NH3 + 26 H+ + 3 H2 + 12 Oxidized-ferredoxins (rxn41598, EC 1.18.6.2)
- H2S => H2 (rxn42066, EC 1.12.98.4)
- 2 H+ + CoM + HTP + 2 Reduced-ferredoxins <=> CoM-S-S-CoB + 2 H2 + 2 Oxidized-ferredoxins (rxn42401, EC 1.8.98.5)
- 16 H2O + 16 ATP + N2 + 4 Reduced-flavodoxins <=> 16 ADP + 16 Phosphate + 2 NH3 + 6 H+ + H2 + 4 Oxidized-flavodoxins (rxn46323, EC 1.19.6.1)
- 2 H+ [inside] + FADH2 [inside] + 2 Reducedferredoxin [inside] <=> FAD [inside] + 2 Oxidizedferredoxin [inside] + 2 H2 [outside] (rxn48576)
- 16 H2O + 16 ATP + N2 + 4 FMNH2 => 16 ADP + 16 Phosphate + 2 NH3 + 4 FMN + 14 H+ + H2 (rxn48581)
- 16 H2O + 16 ATP + N2 + 4 Reduced flavodoxin <=> 16 ADP + 16 Phosphate + 2 NH3 + 18 H+ + H2 + 4 Oxidized flavodoxin (rxn49001)
- 16 H2O + 16 ATP + N2 + 8 reduced [2Fe-2S]-[ferredoxin] <=> 16 ADP + 16 Phosphate + 2 NH3 + 6 H+ + H2 + 8 oxidized [2Fe-2S]-[ferredoxin] (rxn49411)
- 40 H2O + 40 ATP + N2 + 12 reduced [2Fe-2S]-[ferredoxin] <=> 40 ADP + 40 Phosphate + 2 NH3 + 26 H+ + 3 H2 + 12 oxidized [2Fe-2S]-[ferredoxin] (rxn53916)
- 2 H+ + CoM + HTP + 2 reduced [2Fe-2S]-[ferredoxin] <=> CoM-S-S-CoB + 2 H2 + 2 oxidized [2Fe-2S]-[ferredoxin] (rxn53960)
- 8 H2O + 8 ATP + Ethyne + 2 Reduced-flavodoxins <=> 8 ADP + 8 Phosphate + 4 H+ + Ethylene + H2 + 2 Oxidized-flavodoxins (rxn57495)
- 8 H2O + 8 ATP + Ethyne + 4 Reduced-ferredoxins <=> 8 ADP + 8 Phosphate + 4 H+ + Ethylene + H2 + 4 Oxidized-ferredoxins (rxn57774)
- NADPH + 3 H+ + 2 Reduced-ferredoxins <=> NADP + 2 H2 + 2 Oxidized-ferredoxins (rxn57951)
- 2 H+ [inside] + 2 e- [outside] <=> H2 [inside] (rxn59235)
- 2 H+ [outside] + 2 e- [inside] <=> H2 [outside] (rxn59246)
Consumed in:
- NAD + H2 <=> NADH + H+ (rxn05887, EC 1.12.1.2, 1.12.1.5)
- 16 ADP + 16 Phosphate + 2 NH3 + 6 H+ + H2 <=> 16 H2O + 16 ATP + N2 + 8 e- (rxn06055, EC 1.18.6.1)
- mql7 + H2 <=> Menaquinol (rxn06288, EC 1.12.5.1)
- 2 H2 + Ferricytochrome c3 <=> 4 H+ + Ferrocytochrome c3 (rxn06557, EC 1.12.2.1)
- 5,10-Methenyltetrahydromethanopterin + H2 <=> H+ + 5,10-Methylenetetrahydromethanopterin (rxn06696, EC 1.12.98.2)
- Phytofluene + H2 => Phytoene (rxn06784, EC 1.14.99.-)
- zeta-Carotene + H2 => Phytofluene (rxn06785, EC 1.14.99.-)
- AH2 + H2 + N-Hydroxy-amino acid <=> A + 2-Oxoacid oxime (rxn06821)
- NADP + H2 <=> NADPH + H+ (rxn07200, EC 1.12.1.3)
- A + H2 <=> AH2 (rxn07201, EC 1.12.99.6)
- 2 H2 + 9,9'-Di-cis-zeta-carotene => 15-cis-Phytoene (rxn07341, EC 1.14.99.-)
- 2 H2 + 7,9,7',9'-Tetra-cis-lycopene => 9,9'-Di-cis-zeta-carotene (rxn07342, EC 1.14.99.30)
- H2 + 3,4-Dehydrolycopene => Lycopene (rxn07349, EC 1.14.99.-)
- 2 H2 + 3,4-Dehydrorhodopin => 2 H+ + Rhodopin (rxn07351, EC 1.14.99.-)
- H2 + Hydroxyspirilloxanthin => Rhodovibrin (rxn07354, EC 1.14.99.-)
- H2 + Demethylspheroidene => Chloroxanthin (rxn07365, EC 1.14.99.-)
- gamma-Carotene + H2 => 1',2'-Dihydro-gamma-carotene (rxn07371)
- gamma-Carotene + H2 => 4 H+ + 1',2'-Dihydrochlorobactene (rxn07373)
- 2 H+ [inside] + H2 [inside] + Ubiquinone-8 [inside] => 2 H+ [outside] + Ubiquinol-8 [inside] (rxn08734, EC 1.18.99.1)
- 2 H+ [inside] + H2 [inside] + Menaquinone 8 [inside] => 2 H+ [outside] + Menaquinol 8 [inside] (rxn08735, EC 1.18.99.1)
- 2 H+ [inside] + H2 [inside] + 2-Demethylmenaquinone 8 [inside] => 2 H+ [outside] + 2-Demethylmenaquinol 8 [inside] (rxn08736, EC 1.18.99.1)
- 1.8 H+ [inside] + H2 [outside] + methanophenazine (oxidized) [inside] <=> 1.8 H+ [outside] + methanophenazine (reduced) [inside] (rxn10517)
- H2 + coenzyme ferredoxin 420-2 (oxidized) <=> coenzyme ferredoxin 420-2 (reduced) (rxn10519)
- H2S2O3 + H2 => H+ + Sulfite + H2S (rxn10615)
- H2 + 2 ferredoxin (oxidized) 2[4Fe-4S] <=> 2 H+ + 2 ferredoxin (reduced) 2[4Fe-4S] (rxn10767)
- 2 H+ [inside] + H2 [outside] + Menaquinone6 [inside] => 2 H+ [outside] + Menaquinol6 [inside] (rxn10968)
- NADPH + 3 H+ + H2 + 2 Cinchoninone <=> NADP + Cinchonine + Cinchonidine (rxn12136)
- NADPH + 3 H+ + H2 + 2 Quinidinone <=> NADP + Quinine + Quinidine (rxn12137)
- 3-Oxoadipyl-CoA + H2 => (3S)-3-Hydroxyadipyl-CoA (rxn12773)
- O2 + Phenylacetyl-CoA + H2 <=> 1,2-Dihydroxy-1,2-dihydrophenylacetyl-CoA (rxn12776)
- Menaquinone 7 [inside] + H2 [outside] <=> mql7 [inside] (rxn13715)
- H2 [inside] + methylmenaquinone 7 [outside] <=> methymenaquinol 7 [outside] (rxn13716)
- Methanophenazine + H2 <=> Dihydromethanophenazine (rxn15961, EC 1.12.2.-, 1.12.98.3)
- NAD + 2 Oxidizedferredoxin + 2 H2 <=> NADH + 3 H+ + 2 Reducedferredoxin (rxn16350, EC 1.12.1.4)
- H2 + Menaquinones <=> Menaquinols (rxn17049, EC 1.12.5.1)
- 2 H2 + Cytochromes-c3-Oxidized <=> 4 H+ + Cytochromes-c3-Reduced (rxn19361, EC 1.12.2.1)
- H2 + Oxidized-ferredoxins <=> 2 H+ + Reduced-ferredoxins (rxn19908, EC 1.12.7.2)
- NAD + 2 H2 + 2 Oxidized-ferredoxins <=> NADH + 3 H+ + 2 Reduced-ferredoxins (rxn22535, EC 1.12.1.4)
- H2 + Acceptor <=> Donor-H2 (rxn26071, EC 1.12.99.6)
- 2 H+ [inside] + H2 [outside] + Menaquinones [inside] <=> 2 H+ [outside] + Menaquinols [inside] (rxn26158, EC 1.12.99.6)
- Isopentenyldiphosphate + DMAPP + H2 <=> PPi + 2 H+ + neryl diphosphate (rxn28184)
- Pyruvate + H2 + 5-aminooctanal => L-Alanine + 2 H+ + 5-ketooctanal (rxn28410)
- H2 + conhydrinone <=> Conhydrine (rxn28412)
- Urushiol III + 3 H2 + Semidione <=> oligomeric urushiol (rxn28423, EC 1.10.3.-)
- 2 H2 + 2 dimeric urushiol peroxide => 2 Urushiol III (rxn28424)
- NADPH + 3 H+ + H2 + 4 Cinchonidinone => NADP + Cinchonine + Cinchonidine (rxn28446)
- Neurosporene + H2 => zeta-Carotene (rxn31452)
- H2 + Polysulfide <=> H2S (rxn40203, EC 1.12.98.4)
- O2 + 2 H2 => 2 H2O (rxn41965)
- H2 + 2 Cytochromes-c3-Oxidized <=> 2 H+ + 2 Cytochromes-c3-Reduced (rxn43860, EC 1.12.2.1)
- H2 + 2 Oxidized-ferredoxins <=> 2 H+ + 2 Reduced-ferredoxins (rxn45849, EC 1.12.7.2)
- H2 + NAD-P-OR-NOP <=> H+ + NADH-P-OR-NOP (rxn46546, EC 1.12.1.5)
- H2 + Oxidized-Factor-F420 <=> Reduced-Factor-F420 (rxn46893, EC 1.12.98.1)
- 4 H2 [outside] + 4 Cytochrome-C-ox [inside] <=> 8 H+ [outside] + 4 Cytochrome-C-red [inside] (rxn48577)
- 2 H+ [inside] + H2 [outside] + Ubiquinone-8 [inside] => 2 H+ [outside] + Ubiquinol-8 [inside] (rxn48587)
- H2 + Sulfur-Acceptors <=> 2 H+ + Donor-H2 (rxn48733)
- H2 + 2 oxidized [2Fe-2S]-[ferredoxin] <=> 2 H+ + 2 reduced [2Fe-2S]-[ferredoxin] (rxn49139)
- H2 + a menaquinone <=> a menaquinol (rxn49215)
- H2 + 2 Fe(III)-[cytochrome c3] <=> 2 H+ + 2 Fe(II)-[cytochrome c3] (rxn49362)
- H+ + H2 + oxidized coenzyme F420-(gamma-L-Glu)(n) <=> reduced coenzyme F420-(gamma-L-Glu)(n) (rxn49570)
- 2 H+ [inside] + H2 [inside] + a menaquinone [inside] <=> 2 H+ [outside] + a menaquinol [inside] (rxn49851)
- 2 H+ [inside] + H2 [inside] + a ubiquinone [inside] <=> 2 H+ [outside] + a ubiquinol [inside] (rxn49852)
- NAD + 2 H2 + 2 oxidized [2Fe-2S]-[ferredoxin] <=> NADH + 3 H+ + 2 reduced [2Fe-2S]-[ferredoxin] (rxn49944)
- H2 + ETR-Quinones <=> ETR-Quinols (rxn57499)
- H2 + 2 an oxidized type I cytochrome c3 <=> 2 H+ + 2 a reduced type I cytochrome c3 (rxn57838)
- H2 + [NiFe]-hydrogenase Ni-SIa state <=> 2 H+ + [NiFe]-hydrogenase Ni-R state (rxn58152)
- H2 + 2 Acceptor <=> 2 RH (rxn58475)
- H+ [inside] + H2 [outside] + Menaquinones [inside] <=> H+ [outside] + Menaquinols [inside] (rxn58713)